Organism: Homo sapiens
Modification: phosphorylation

Substrates and sites (the sources may list a subunit or partner of the modifying enzyme):
AHCYL1: Ser68 [SIGNOR; PMID 17635105]
AKT1: Thr308 [HPRD, KEA, NCI-PID, PhosphoSite, REACH, RLIMS-P, SIGNOR, Sparser, dbPTM, phosphoELM; PMID 10226025, 9368760, 10833263, 11278835, 11445557, 12149249, 14500673, 9868760, 10570282, 10601311, 10679787, 11134526, 11136732, 11241670, 11369519, 11384738, 11809791, 12167717, 12242303, 12538620, 12750173, 12808134, 14666721, 15550174, 15718470, 16033886, 16787925, 16798838, 18596232, 19401591, 19844585, 19951971, 20041157, 20153221, 20161206, 20163786, 20361045, 21798082, 22272775, 24169049, 24950409, 25582703, 26937223, 29562639, 30930055, 32075106, 33544134, 33815613, 34419139, 35013342, 7637810, 9094314, 18456494, 20333297, 20481595, 8978681, 9512493]; Ser473 [HPRD, KEA, NCI-PID, PhosphoSite, REACH, SIGNOR, Sparser, phosphoELM; PMID 10226025, 11278835, 11313365, 11445557, 12149249, 12176337, 14500673, 9736715, 11241670, 11369519, 11809791, 12538620, 14666721, 16787925, 22272775, 31988283, 34419139, 9094314]
AKT2: Thr309 [HPRD, KEA, NCI-PID, PhosphoSite, REACH, RLIMS-P, Reactome, SIGNOR, Sparser, dbPTM, phosphoELM; PMID 12048203, 9374542, 9512493, 10679787, 11134526, 15191648, 15743829, 24169049, 26491696, 26937223, 28589878, 34419139, 12434148, 15890450, 20059950]; Ser474 [HPRD, KEA, REACH, Reactome, SIGNOR; PMID 12048203, 9374542, 10822383, 15743829, 34419139]
AKT3: Thr305 [HPRD, KEA, NCI-PID, PhosphoSite, REACH, SIGNOR, dbPTM, phosphoELM; PMID 12162751, 9512493, 34419139]
EPAS1: Thr324 [PhosphoSite]
IKBKB: Ser181 [REACH, SIGNOR; PMID 29312296, 16207722]
ITGB3: Thr777 [KEA, phosphoELM; PMID 10896934]; Thr779 [HPRD, KEA, PhosphoSite, Reactome, SIGNOR, dbPTM, phosphoELM; PMID 10896934, 18578522]
MAP2K1: Ser222 [KEA, PhosphoSite, REACH, RLIMS-P, SIGNOR, phosphoELM; PMID 15175348, 15466476, 7624324, 7731720, 8039496, 8131746, 8157000, 8394352, 8621729, 94178255]
MAP2K2: Ser226 [KEA, PhosphoSite, SIGNOR, phosphoELM; PMID 15175348, 15466476]
MAP3K5: Thr838 [KEA, phosphoELM; PMID 11920685, 15755722]; Ser966 [PhosphoSite]
MAPT: Ser46 [dbPTM]; Thr50 [dbPTM]; Thr470 [dbPTM]; Thr492 [dbPTM]; Thr498 [dbPTM]; Ser515 [REACH, SIGNOR, Sparser, dbPTM; PMID 16923168, 32019603, 32255788]; Ser516 [REACH, SIGNOR, Sparser, dbPTM; PMID 16923168, 32019603, 19413330, 19451179]; Thr522 [dbPTM; PMID 14761950, 19413330, 19451179]; Thr529 [dbPTM; PMID 18220336, 18599021, 19451179]; Thr534 [dbPTM; PMID 16443603, 18220336, 19451179]; Ser552 [dbPTM; PMID 16443603, 17287340]; Ser713 [dbPTM; PMID 14761950, 15822905, 16443603, 19451179, 19690332, 21327254]; Ser721 [dbPTM; PMID 14761950, 15822905, 18220336, 19413330, 19451179, 19690332, 21327254]; Ser739 [REACH, SIGNOR, Sparser, dbPTM; PMID 16923168, 24808823, 32019603, 32255788, 16443603, 19451179]
PAK1: Thr423 [HPRD, KEA, PhosphoSite, REACH, RLIMS-P, SIGNOR, Sparser, dbPTM, phosphoELM; PMID 10995762, 11134074, 21209852, 21726627, 22153498, 23885116, 25335797, 26009991, 26238471, 10551809]
PDHA1: Ser232 [KEA, PhosphoSite, Sparser; PMID 11486000, 12676647, 15302935, 17081983, 82003483, 32105074]; Ser293 [KEA, PhosphoSite, REACH, Sparser; PMID 11485553, 11486000, 12676647, 15302935, 16436377, 17081983, 82003483, 23376776, 32105074]; Ser300 [KEA, PhosphoSite, Sparser; PMID 11485553, 11486000, 12676647, 15302935, 16436377, 17081983, 82003483, 32105074]
[this protein]: Ser25 [KEA, PhosphoSite, SIGNOR, phosphoELM; PMID 10455013]; Thr33 [HPRD, KEA; PMID 11481331]; Ser114 [HPRD, KEA; PMID 10455013, 15144186, 18452278, 18669648, 18691976, 19413330, 19415658, 19651622, 19664994, 19664995, 20058876, 20068231, 20166139, 20230923]; Ser241 [HPRD, KEA, PhosphoSite, REACH, RLIMS-P, SIGNOR, phosphoELM; PMID 10455013, 15144186, 18452278, 18669648, 18691976, 19413330, 19415658, 19651622, 19664994, 19664995, 20058876, 20068231, 20166139, 20230923, 15302935, 11481331, 12177059, 18401441, 19262695, 24039447, 25384981, 26241960, 26528756, 26553931, 27636107, 28152304, 28785068]; Ser266 [KEA; PMID 10455013]; Ser269 [KEA; PMID 10455013]; Ser283 [KEA; PMID 10455013]; Thr386 [KEA; PMID 11481331]; Ser393 [KEA, PhosphoSite, SIGNOR, phosphoELM; PMID 10455013]; Ser396 [KEA, PhosphoSite, SIGNOR, phosphoELM; PMID 10455013]; Ser410 [KEA, PhosphoSite, SIGNOR, phosphoELM; PMID 10455013]; Thr513 [HPRD, KEA, PhosphoSite, RLIMS-P, phosphoELM; PMID 11481331, 19122654, 16780920]
PGK1: Thr243 [PhosphoSite, REACH, SIGNOR, Sparser; PMID 30029001, 33144083]
PIP5K1C: Ser448 [PhosphoSite]
PKN1: Ser773 [PhosphoSite]; Thr774 [HPRD, KEA, PhosphoSite, SIGNOR, dbPTM, phosphoELM; PMID 10753910, 10792047, 18669648]; Thr780 [HPRD, KEA; PMID 10792047, 18669648, 10753910]
PKN2: Thr816 [HPRD, KEA, PhosphoSite, SIGNOR, dbPTM, phosphoELM; PMID 10753910, 18669648, 15302935, 10792047]; Thr951 [HPRD, KEA; PMID 10753910]
PRKACA: Thr198 [PhosphoSite, dbPTM; PMID 12372837, 16765046, 17192257, 20137943, 20481595, 20732331, 21774789]
PRKCB: Thr500 [Reactome, SIGNOR; PMID 17115692]
PRKCD: Thr507 [HPRD, KEA, PhosphoSite, REACH, Reactome, SIGNOR, phosphoELM; PMID 11381116, 18669648, 19664995, 20058876, 9748166, 15302935, 19146951]
PRKCE: Thr566 [HPRD, KEA, PhosphoSite, REACH, SIGNOR, dbPTM, phosphoELM; PMID 10945988, 11062054, 12640464, 11964154, 17434141]
PRKCZ: Thr227 [HPRD, KEA; PMID 10357815, 11222751, 14500673, 18691976, 9748166]; Thr410 [HPRD, KEA, NCI-PID, PhosphoSite, Reactome, SIGNOR, dbPTM, phosphoELM; PMID 10357815, 11222751, 14500673, 18691976, 9748166, 11141077, 14604996, 20332120, 9768361, 10075713]
RIN1: Ser351 [KEA; PMID 11784866]
RPS6KA1: Ser221 [HPRD, KEA, PhosphoSite, REACH, SIGNOR, phosphoELM; PMID 10480933, 18767875, 20058876, 9430688, 7642538, 27028868]; Ser230 [HPRD, KEA; PMID 10480933, 18767875, 20058876, 9430688, 7642538]
RPS6KA2: Ser218 [dbPTM; PMID 10480933, 17192257, 19369195]
RPS6KA3: Ser227 [NCI-PID, REACH, RLIMS-P, SIGNOR, Sparser; PMID 10411321, 10480933, 10856237, 19956600, 28314444]
RPS6KB1: Thr229 [PhosphoSite]; Thr252 [HPRD, KEA, NCI-PID, PhosphoSite, REACH, RLIMS-P, SIGNOR, Sparser, dbPTM, phosphoELM; PMID 10601311, 9271440, 9427642, 9445476, 10209156, 12967624, 19864428, 21561857, 23769967, 24604594, 27149630, 29257917, 29867948, 31195688, 31402496, 9529606, 9838087]; Thr390 [KEA; PMID 11914378, 12370290, 14560963, 9271440, 9465032]; Ser394 [PhosphoSite]; Thr412 [HPRD, KEA, PhosphoSite, REACH, RLIMS-P, SIGNOR, Sparser, phosphoELM; PMID 10601311, 9271440, 11914378, 15388791, 15718470, 15809305, 16099428, 12967624, 21561857, 9427642, 9445476, 12183455]; Ser427 [KEA, phosphoELM; PMID 9271440]; Ser434 [KEA; PMID 11914378, 12586835, 14993219, 15208671, 15809305, 9271440]; Ser441 [KEA; PMID 17081983, 9271440]; Thr470 [KEA; PMID 9271440]
RPS6KB2: Thr228 [HPRD, KEA, RLIMS-P, SIGNOR; PMID 11733037, 12713446, 15209375, 9445476]; Ser370 [HPRD, KEA, SIGNOR; PMID 11733037]; Thr388 [HPRD, KEA, SIGNOR; PMID 11733037, 14560963]
SGK1: Thr256 [HPRD, KEA, NCI-PID, PhosphoSite, REACH, RLIMS-P, Reactome, SIGNOR, Sparser, dbPTM, phosphoELM; PMID 10191262, 10357815, 11500365, 11807089, 12387817, 12912918, 15209375, 18570873, 23317821, 24760523, 24864229, 25384981, 35058797]; Ser422 [HPRD, KEA, REACH, SIGNOR, phosphoELM; PMID 10191262, 12023960, 24864229]
SGK2: Thr253 [KEA, PhosphoSite, dbPTM, phosphoELM; PMID 10548550]; Ser416 [KEA, SIGNOR; PMID 10548550]
SGK3: Thr320 [HPRD, KEA, PhosphoSite, REACH, RLIMS-P, SIGNOR, Sparser, dbPTM, phosphoELM; PMID 10548550, 16790420, 19573809, 25177796, 27481935]; Ser454 [KEA; PMID 10548550, 14604990]; Ser486 [HPRD, KEA, SIGNOR; PMID 10548550, 14604990]
SPHK2: Ser419 [PhosphoSite]; Ser421 [PhosphoSite]
SYN1: Ser551 [dbPTM; PMID 15822905]
TSSK3: Thr168 [SIGNOR; PMID 16336268]

Enzyme: PDPK1
Protein name: 3-phosphoinositide-dependent protein kinase 1